Glycolysis/Gluconeogenesis in Escherichia coli BL21(DE3)
Subsystem of iB21_1397, a genome-scale metabolic model of Escherichia coli BL21(DE3). It holds 22 reactions and 33 genes.

1. Enolase, EC 4.2.1.11
   D-Glycerate 2-phosphate ⇌ H2O + Phosphoenolpyruvate  (cytosol)
   Genes: eno [B21_02586]

2. Pyruvate kinase, EC 2.7.1.40
   ADP + H+ + Phosphoenolpyruvate → ATP + Pyruvate  (cytosol)
   Genes: pykA [B21_01813] or pykF [B21_01635]

3. Pyruvate dehydrogenase, EC 1.8.1.4, 1.2.1.51, 1.2.4.1, 2.3.1.12
   CoA + NAD+ + Pyruvate → Acetyl-CoA + CO2 + NADH  (cytosol)
   Genes: aceE [B21_00112] and aceF [B21_00113] and lpd [B21_00114]

4. Phosphoenolpyruvate synthase, EC 2.7.9.2
   ATP + H2O + Pyruvate → AMP + 2 H+ + Phosphoenolpyruvate + Phosphate  (cytosol)
   Genes: pps [B21_01660]

5. Glucose-1-phosphatase, EC 3.1.3.10
   D-Glucose 1-phosphate + H2O → D-Glucose + Phosphate  (periplasm)
   Genes: agp [B21_01012]

6. Phosphoglycerate mutase, EC 5.4.2.1, 5.4.2.11, 5.4.2.12
   D-Glycerate 2-phosphate ⇌ 3-Phospho-D-glycerate  (cytosol)
   Genes: gpmM [B21_03421] or ytjC [B21_04236] or gpmA [B21_00697]

7. Phosphoglycerate kinase, EC 2.7.2.3
   3-Phospho-D-glycerate + ATP ⇌ 3-Phospho-D-glyceroyl phosphate + ADP  (cytosol)
   Genes: pgk [B21_02720]

8. Glyceraldehyde-3-phosphate dehydrogenase, EC 1.2.1.12, 1.2.1.59
   Glyceraldehyde 3-phosphate + NAD+ + Phosphate ⇌ 3-Phospho-D-glyceroyl phosphate + H+ + NADH  (cytosol)
   Genes: gapA [B21_01736]

9. Hexokinase (D-glucose:ATP), EC 2.7.1.1, 2.7.1.2
   ATP + D-Glucose → ADP + D-Glucose 6-phosphate + H+  (cytosol)
   Genes: glk [B21_02259]

10. Glucose-6-phosphate phosphatase, EC 3.1.3.9, 3.1.3.58
   D-Glucose 6-phosphate + H2O → D-Glucose + Phosphate  (cytosol)
   Genes: ybiV [B21_00806]

11. Glucose-6-phosphate isomerase, EC 5.3.1.9
   D-Glucose 6-phosphate ⇌ D-Fructose 6-phosphate  (cytosol)
   Genes: pgi [B21_03857]

12. Fructose 6-phosphate aldolase, EC 4.1.2
   D-Fructose 6-phosphate ⇌ Dihydroxyacetone + Glyceraldehyde 3-phosphate  (cytosol)
   Genes: fsaA [B21_00809] or fsaB [B21_03781]

13. Fructose-bisphosphate aldolase, EC 4.1.2.13
   D-Fructose 1,6-bisphosphate ⇌ Dihydroxyacetone phosphate + Glyceraldehyde 3-phosphate  (cytosol)
   Genes: fbaB [B21_01989] or ydjI [B21_01730] or fbaA [B21_02719]

14. Triose-phosphate isomerase, EC 5.3.1.1
   Dihydroxyacetone phosphate ⇌ Glyceraldehyde 3-phosphate  (cytosol)
   Genes: tpiA [B21_03753]

15. Phosphofructokinase, EC 2.7.1.11
   ATP + D-Fructose 6-phosphate → ADP + D-Fructose 1,6-bisphosphate + H+  (cytosol)
   Genes: pfkA [B21_03750] or pfkB [B21_01680]

16. Fructose-bisphosphatase, EC 3.1.3.11
   D-Fructose 1,6-bisphosphate + H2O → D-Fructose 6-phosphate + Phosphate  (cytosol)
   Genes: glpX [B21_03759] or fbp [B21_04064] or yggF [B21_02724]

17. Glycogen synthase (ADPGlc), EC 2.4.1.21
   ADPglucose → ADP + Glycogen + H+  (cytosol)
   Genes: glgA [B21_03234]

18. 1,4-alpha-glucan branching enzyme (glycogen -> bglycogen), EC 2.4.1.18
   Glycogen → Branching glycogen  (cytosol)
   Genes: glgB [B21_03237]

19. Glycogen debranching enzyme (bglycogen -> glycogen), EC 2.4.1.18
   Branching glycogen → Glycogen  (cytosol)
   Genes: glgX [B21_03236]

20. Glycogen phosphorylase
   Glycogen + Phosphate → D-Glucose 1-phosphate  (cytosol)
   Genes: glgP [B21_03233] or malP [B21_03221]

21. Glucose-1-phosphate adenylyltransferase, EC 2.7.7.27
   ATP + D-Glucose 1-phosphate + H+ → ADPglucose + Diphosphate  (cytosol)
   Genes: glgC [B21_03235]

22. Glycogen phosphorylase, EC 2.4.1.1
   Branching glycogen + Phosphate → D-Glucose 1-phosphate  (cytosol)
   Genes: malP [B21_03221] or glgP [B21_03233]

Genes: glk, fbaB, ydjI, fbaA, glpX, fbp, yggF, eno, fsaA, fsaB, agp, ybiV, glgA, glgX, glgC, gapA, glgB, glgP, malP, pgi, pgk, gpmM, ytjC, gpmA, aceE, aceF, lpd, pfkA, pfkB, pps, tpiA, pykA, pykF